Kinetin (cpd05188) in ModelSEED biochemistry

formula C10H9N5O, charge 0, mass 215.0; SMILES c1coc(CNc2ncnc3[nH]cnc23)c1; InChIKey QANMHLXAZMSUEX-UHFFFAOYSA-N

Synonyms: 6-Furfuryladenine

KEGG C08272; MetaCyc CPD-4609

Consumed in:
- Kinetin + UDP-GLUCOSE <=> UDP + H+ + kinetin-7-N-glucoside (rxn23994, EC 2.4.1.-)
- UDP-glucose + Kinetin <=> UDP + H+ + kinetin-7-N-glucoside (rxn23995, EC 2.4.1.-)
- Kinetin + UDP-GLUCOSE <=> UDP + H+ + kinetin-9-N-glucoside (rxn23996, EC 2.4.1.-)
- UDP-glucose + Kinetin <=> UDP + H+ + kinetin-9-N-glucoside (rxn23997, EC 2.4.1.-)